Purine metabolism in Lactiplantibacillus plantarum
Subsystem of Ankrah2021 - Genome scale metabolic model of Drosophila gut microbe Lactobacillus plantarum (BioModels MODEL2002040006), a genome-scale metabolic model of Lactiplantibacillus plantarum. It holds 32 reactions and 21 genes.

1. Deoxyadenosine kinase, EC 2.7.1.76, 2.7.1.113
   ATP + Deoxyadenosine → ADP + dAMP + H+  (cytoplasm)
   Genes: LpDm1_0092 or LpDm1_0440

2. Deoxyadenylate kinase, EC 2.7.4.3, 2.7.4.13, 2.7.4.11
   ATP + dAMP ⇌ ADP + dADP  (cytoplasm)

3. Deoxyguanosine kinase, EC 2.7.1.76, 2.7.1.113
   ATP + Deoxyguanosine → ADP + dGMP + H+  (cytoplasm)
   Genes: LpDm1_0092 or LpDm1_0440

4. 3  5  cyclic nucleotide phosphodiesterase, EC 3.1.4.17
   3',5'-Cyclic dAMP + H2O → dAMP + H+  (cytoplasm)
   Genes: LpDm1_2438

5. 3  5  cyclic nucleotide phosphodiesterase, EC 3.1.4.17
   3',5'-Cyclic IMP + H2O → H+ + IMP  (cytoplasm)
   Genes: LpDm1_2438

6. 3  5  cyclic nucleotide phosphodiesterase, EC 3.1.4.17
   3',5'-Cyclic CMP + H2O → CMP + H+  (cytoplasm)
   Genes: LpDm1_2438

7. PNS2, EC 3.2.2.1
   Guanosine + H2O → Guanine + D-Ribose  (cytoplasm)
   Genes: LpDm1_2095 or LpDm1_0004 or LpDm1_1437

8. Guanine phosphoribosyltransferase, EC 2.4.2.8
   Guanine + 5-Phospho-alpha-D-ribose 1-diphosphate → GMP + Diphosphate  (cytoplasm)
   Genes: LpDm1_3122

9. GMP reductase, EC 1.7.1.7
   GMP + 2 H+ + Nicotinamide adenine dinucleotide phosphate - reduced → IMP + Nicotinamide adenine dinucleotide phosphate + Ammonium  (cytoplasm)
   Genes: LpDm1_2422

10. Purine-nucleoside phosphorylase (Guanosine), EC 2.4.2.1, 2.4.2.15
   Guanosine + Phosphate ⇌ Guanine + alpha-D-Ribose 1-phosphate  (cytoplasm)
   Genes: no_DmCS_equivalent

11. Purine-nucleoside phosphorylase (Deoxyguanosine), EC 2.4.2.1, 2.4.2.4
   Deoxyguanosine + Phosphate ⇌ 2-Deoxy-D-ribose 1-phosphate + Guanine  (cytoplasm)
   Genes: no_DmCS_equivalent

12. Deoxyuridine phosphorylase, EC 2.4.2.1, 2.4.2.3, 2.4.2.2, 2.4.2.4
   Deoxyuridine + Phosphate ⇌ 2-Deoxy-D-ribose 1-phosphate + Uracil  (cytoplasm)
   Genes: no_DmCS_equivalent

13. Purine-nucleoside phosphorylase (Deoxyadenosine), EC 2.4.2.1
   Deoxyadenosine + Phosphate ⇌ 2-Deoxy-D-ribose 1-phosphate + Adenine  (cytoplasm)
   Genes: no_DmCS_equivalent

14. Purine-nucleoside phosphorylase (Deoxyinosine), EC 2.4.2.1, 2.4.2.4
   Deoxyinosine + Phosphate ⇌ 2-Deoxy-D-ribose 1-phosphate + Hypoxanthine  (cytoplasm)
   Genes: no_DmCS_equivalent

15. Hypoxanthine phosphoribosyltransferase (Hypoxanthine), EC 2.4.2.8
   Hypoxanthine + 5-Phospho-alpha-D-ribose 1-diphosphate → IMP + Diphosphate  (cytoplasm)
   Genes: LpDm1_3122

16. Purine-nucleoside phosphorylase (Inosine), EC 2.4.2.1, 2.4.2.15
   Inosine + Phosphate ⇌ Hypoxanthine + alpha-D-Ribose 1-phosphate  (cytoplasm)
   Genes: no_DmCS_equivalent

17. Purine-nucleoside phosphorylase (Adenosine), EC 2.4.2.1
   Adenosine + Phosphate ⇌ Adenine + alpha-D-Ribose 1-phosphate  (cytoplasm)
   Genes: no_DmCS_equivalent

18. Adenine deaminase, EC 3.5.4.2
   Adenine + H2O + H+ → Hypoxanthine + Ammonium  (cytoplasm)
   Genes: LpDm1_1987

19. Purine-nucleoside phosphorylase (Xanthosine), EC 2.4.2.1, 2.4.2.-
   Phosphate + Xanthosine ⇌ alpha-D-Ribose 1-phosphate + Xanthine  (cytoplasm)
   Genes: no_DmCS_equivalent

20. Xanthine phosphoribosyltransferase, EC 2.4.2.22
   5-Phospho-alpha-D-ribose 1-diphosphate + Xanthine → Diphosphate + Xanthosine 5-phosphate  (cytoplasm)
   Genes: LpDm1_1732

21. Ribonucleoside triphosphate reductase  ATP, EC 1.17.4.2
   ATP + Reduced thioredoxin → dATP + H2O + Oxidized thioredoxin  (cytoplasm)
   Genes: LpDm1_0654 or LpDm1_1882

22. Ribonucleoside triphosphate reductase  GTP, EC 1.17.4.2
   GTP + Reduced thioredoxin → dGTP + H2O + Oxidized thioredoxin  (cytoplasm)
   Genes: LpDm1_0654 or LpDm1_1882

23. Nucleoside diphosphate kinase  ATPIDP, EC 2.7.4.6
   ATP + IDP ⇌ ADP + ITP  (cytoplasm)
   Genes: LpDm1_2201

24. GTP diphosphokinase, EC 2.7.6.5
   ATP + GTP → AMP + Guanosine 3-diphosphate 5-triphosphate + H+  (cytoplasm)
   Genes: LpDm1_2166 or LpDm1_1453 or LpDm1_0237

25. ADPribose diphosphatase, EC 3.6.1.13
   ADPribose + H2O → AMP + 2 H+ + alpha-D-Ribose 5-phosphate  (cytoplasm)
   Genes: LpDm1_1488 or LpDm1_2737 or LpDm1_0580

26. 3',5'-cyclic-nucleotide phosphodiesterase, EC 3.1.4.17
   cAMP + H2O → AMP + H+  (cytoplasm)
   Genes: LpDm1_2438

27. 3',5'-cyclic-nucleotide phosphodiesterase, EC 3.1.4.17
   3',5'-Cyclic GMP + H2O → GMP + H+  (cytoplasm)
   Genes: LpDm1_2438

28. Adenosine deaminase, EC 3.5.4.4
   Adenosine + H2O + H+ → Inosine + Ammonium  (cytoplasm)
   Genes: LpDm1_0822

29. Inosine hydrolase, EC 3.2.2.1
   H2O + Inosine → Hypoxanthine + D-Ribose  (cytoplasm)
   Genes: LpDm1_2095 or LpDm1_0004 or LpDm1_1437

30. Xanthosine hydrolase, EC 3.2.2.1
   H2O + Xanthosine → D-Ribose + Xanthine  (cytoplasm)
   Genes: LpDm1_2095 or LpDm1_0004 or LpDm1_1437

31. Adenosine hydrolase, EC 3.2.2.1
   Adenosine + H2O → Adenine + D-Ribose  (cytoplasm)
   Genes: LpDm1_2095 or LpDm1_0004 or LpDm1_1437

32. Deoxyinosine kinase
   ATP + Deoxyinosine → ADP + dIMP  (cytoplasm)
   Genes: LpDm1_0440 or LpDm1_0092